Reaction: a O-sialoglycoprotein + H2O = Peptides
Not balanced or not checked.
Compounds:
- a O-sialoglycoprotein (MNXM20041; metacycM:O-Sialoglycoproteins), C4H4N2O3*4, charge 0, SMILES [*]N[C@@H]([*])C(=O)N[C@@H]([*])C(=O)O[*]
- H2O (WATER; mnx:WATER), H2O, charge 0, SMILES [H]O[H]
- Peptides (MNXM588971; seedM:cpd27839), *, charge 0, SMILES [*]

The same reaction in each source database:
- ModelSEED: H2O + O-Sialoglycoproteins = Peptides

Names: sialoglycoprotease; 3.4.24.57-RXN.c; O-sialoglycoprotein endopeptidase; glycophorin A proteinase; glycoprotease; glycoproteinase; sialoglycoproteinase
EC numbers: 3.4.24.57 (O-sialoglycoprotein endopeptidase)
Source identifiers: ModelSEED rxn18150
MetaNetX MNXR174487
